Amino Acid Metabolism in Geobacter sulfurreducens PCA
Subsystem of Published model iJS747, a genome-scale metabolic model of Geobacter sulfurreducens PCA. It holds 5 reactions and 5 genes.
The model file names no subsystems; reactions are grouped by the subsystem or pathway that their identifiers have in BiGG, VMH, KEGG or MetaCyc, so a group may be only a fragment of its pathway.

reaction | equation | compartment | EC | gene rule | PMID
L-alanine dehydrogenase | ala-L + h2o + nad -> h + nadh + nh4 + pyr | cytoplasm | 1.4.1.1 | GSU2292 | -
glutamate synthase (Ferredoxin) | akg + fdxr-4:2 + gln-L + 2 h <-> fdxo-4:2 + 2 glu-L | cytoplasm | - | GSU3450 | -
ornithine transacetylase | acorn + glu-L <-> acglu + orn-L | cytoplasm | 2.3.1.35 | GSU2049 | -
homocitrate synthase | accoa + akg + h2o -> coa + h + hcit | cytoplasm | - | GSU0937 | -
3-hydroxy-1-pyrroline-5-carboxylate dehydrogenase | 1p3h5c + 2 h2o + nad -> 4hglu + h + nadh | cytoplasm | 1.5.1.12 | GSU3395 | -